Regulon: Sauraur_010100003177 regulon
Organism: Staphylococcus aureus subsp. aureus USA300_TCH1516
Source: Abasy Atlas

Targets (22):
- USA300HOU_2128, Dps family stress protein
- USA300HOU_1891, ferritin
- Sauraur_010100015817, ferritin
- USA300HOU_1856, Fur family transcriptional regulator
- USA300HOU_1858, peroxiredoxin
- USA300HOU_0792, thioredoxin-disulfide reductase
- Sauraur_010100003177, Fur family transcriptional regulator
- Sauraur_010100004627, thioredoxin-disulfide reductase
- Sauraur_010100007333, ABC superfamily ATP binding cassette transporter, binding protein
- Sauraur_010100008995, Dps family stress protein
- Sauraur_010100007338, ABC superfamily ATP binding cassette transporter, membrane protein
- USA300HOU_1277, catalase
- USA300HOU_0651, ABC transporter ATP-binding protein
- USA300HOU_0652, ABC transporter ATP-binding protein
- USA300HOU_0653, ABC transporter ATP-binding protein
- Sauraur_010100000689, Fur family transcriptional regulator
- USA300HOU_1499, Fur family transcriptional regulator
- Sauraur_010100013133, peroxiredoxin subunit C
- USA300HOU_0404, alkyl hydroperoxide reductase subunit C
- Sauraur_010100003167, possible peroxiredoxin
- Sauraur_010100007343, ABC superfamily ATP binding cassette transporter, ABC protein
- Sauraur_010100003212, catalase
